nitrofen
Chrysemys picta, Comparative Toxicogenomics Database, MeSH C007350

Interactions in context:
- nitrofen inhibits the reaction [[6-fluorotestosterone co-treated with Norgestrel] binds to and results in increased activity of AR protein] (PMID 33049310)
